levansucrase
EC 2.4.1.10
Class: Transferases > Glycosyltransferases > Hexosyltransferases
Systematic name: sucrose:[6)-beta-D-fructofuranosyl-(2->]n alpha-D-glucopyranoside 6-beta-D-fructosyltransferase
Also called: sucrose 6-fructosyltransferase; beta-2,6-fructosyltransferase; beta-2,6-fructan:D-glucose 1-fructosyltransferase; sucrose:2,6-beta-D-fructan 6-beta-D-fructosyltransferase; sucrose:(2->6)-beta-D-fructan 6-beta-D-fructosyltransferase

Reaction
- sucrose + [6)-beta-D-fructofuranosyl-(2->]n alpha-D-glucopyranoside = D-glucose + [6)-beta-D-fructofuranosyl-(2->]n+1 alpha-D-glucopyranoside

Reactions in KEGG
- D-Glucose + Levan <=> Sucrose + Levan (R05140)
- D-Glucose + G10499(n+1) <=> Sucrose + G10499(n) (R06079)

Substrates
- sucrose; [6)-beta-D-fructofuranosyl-(2->]n alpha-D-glucopyranoside

Products
- D-glucose; [6)-beta-D-fructofuranosyl-(2->]n+1 alpha-D-glucopyranoside

Pathways
- Starch and sucrose metabolism (map00500)
- Metabolic pathways (map01100)

Comment
- Some other sugars can act as D-fructosyl acceptors.

Orthologs
- levansucrase (sacB, K00692)

History
- EC 2.4.1.10 created 1961, modified 2011

References
- HEHRE EJ. Enzymic synthesis of polysaccharides: a biological type of polymerization. Adv Enzymol Relat Subj Biochem 11:297-337 (1951) PMID:24540594
- AVIGAD G et al. The mechanism of polysaccharide production from sucrose.  3.  Donor-acceptor specificity of levansucrase from Aerobacter levanicum. Biochem J 64:340-51 (1956) PMID:13363847
- Reese ET and Avigad G. Purification of levansucrase by precipitation with levan. Biochim Biophys Acta 113:79-83 (1966) PMID:5940635
- Meng G and Futterer K. Structural framework of fructosyl transfer in Bacillus subtilis levansucrase. Nat Struct Biol 10:935-41 (2003) PMID:14517548
